A KEGG ortholog group

This ortholog is protein Largen.
KEGG ortholog K28918
Symbol: PRR16

## Genes in model organisms
* Homo sapiens (human): PRR16
* Rattus norvegicus (rat): Prr16
